Pathway figure: Natural Products and Their Multitargeted Approach to Treat Solid Cancer
Paper: The Role of Natural Products and Their Multitargeted Approach to Treat Solid Cancer. Naoshad Muhammad, et al. Cells. 2022 Jul;11(14):2209. PMC9318484, F2
Text mining of the figure suggests these Homo sapiens genes: IRS1, ZAN, BAD, RHEB, PDK1, TSC2, TSC1, MTOR, PTEN, FOXO1, EIF4E
Text mining of the figure suggests these Mus musculus genes: Irs1, Zan, Bad, Rheb, Pdk1, Tsc2, Tsc1, Mtor, Pten, Foxo1, Eif4e

Caption: Schematic overview of PI3K/Akt/mTOR pathway. BAD, BCL2 associated agonist of cell death; FOXO1, Forkhead box O1 protein; IRS1, Insulin receptor substrate 1; 4EBP1, Eukaryotic translation initiation factor 4E-binding protein 1; p70S6K1, p70 Ribosomal S6 kinase 1; PIP2, Phosphatidylinositol 4,5-bisphosphate; PTEN, Phosphatase, and tensin homolog deleted on chromosome 10; PDK1, 3-Phosphoinositide-dependent kinase 1; PP2A, Protein phosphatase 2A; Rheb GDP, Ras homolog enriched in brain GDP; Rheb GTP, Ras homolog enriched in brain GTP and TSC, Tuberous sclerosis complex.
